Pathway figure: Energy‐generating regulators in Tregs
Paper: Regulatory T cell metabolism at the intersection between autoimmune diseases and cancer. Henry Kurniawan, et al. Eur J Immunol. 2020 Nov;50(11):1626-1642. PMC7756807, F2
Possible Homo sapiens genes, matched automatically to the figure's text: CD28, PTEN, HIF1A, TSC1, FOXP3, MYC

Caption: Schematic diagram of energy‐generating regulators in Tregs. The mTORC1 and AMPK signaling pathways are major metabolic checkpoints that modulate the FoxP3 expression and immunosuppressive activity of Tregs. Upon TCR engagement and CD28 co‐stimulation, the PI3K/AKT pathway is activated and induces mTORC1 signaling. The mTORC1 pathway can also be stimulated by the sensing of growth factor (GF) or amino acid (AA) availability. mTORC1 activation represses FoxP3 expression and thus Treg function. FoxP3 inhibits MYC, a downstream target of mTORC1, and so exerts direct metabolic control. FoxP3 is also downregulated by HIF1α, which is activated either directly by hypoxia or via mTORC1. HIF1α is therefore also a modulator of Treg function. Indoleamine 2,3‐dioxygenase (IDO), an enzyme involved in tryptophan (Trp) catabolism, activates PTEN. PTEN opposes PI3K‐dependent mTOR activation and thus supports Treg function. mTORC1 negatively regulates AMPK, which is a major promotor of catabolism and also regulates FoxP3 expression. AMPK is activated when energy supplies become low (high AMP/ATP ratio). LKB1 drives both AMPK activity and the mevalonate pathway, which is critical for Treg metabolism and function. Activated AMPK can also signal via TSC1 to inhibit the mTORC1 pathway. Likewise, protein phosphatase 2A (PP2A) is a negative regulator of the mTORC1 pathway.
